Pathway figure: Anti-inflammatory, antioxidant and immune-enhancing properties of DP
Paper: Inhibition of retinal neovascularization by Dendrobium polysaccharides: a review. Dan Liu, et al. Front Pharmacol. 2025;16(NA). PMC12256514, F2
Automatic matches of the figure's words to Homo sapiens gene names (unchecked): KEAP1, PINK1, ULK1

Caption: Schematic representation of anti-inflammatory, antioxidant and immune-enhancing properties of DP. DP demonstrates multimodal therapeutic effects through coordinated molecular interventions. They attenuate inflammatory cascades and oxidative stress while suppressing VEGF expression, thereby inhibiting vascular endothelial cell proliferation and migration. Enhanced phagocytic capacity of immunocytes is concurrently observed, coupled with angiogenesis suppression via mechanisms of macrophage protection and inflammatory pathway inhibition. It stimulates the expression of Nrf2 and reduces the activity of Keap1, activating the Nrf2-Keap1 pathway and prompting Nrf2 to escape from the ubiquitination degradation mediated by Keap1, thus binding to the downstream elements of the antioxidant response after nuclear translocation and stimulating the production of antioxidant enzymes sufficient for the elimination of ROS. The polysaccharides promote cellular homeostasis through PINK1/Parkin-mediated mitophagy activation, effectively counteracting ROS-induced damage. Paradoxically, controlled ROS elevation induces metabolic reprogramming via AMPK pathway activation, which suppresses ATP biosynthesis while potentiating autophagic flux. This dual regulatory mechanism culminates in endothelial cell apoptosis through excessive autophagy induction
